RHEA:88227: (5Z,8Z,11Z,14Z)-eicosatetraenoyl-CoA + O2 = (12S)-hydroperoxy-(5Z,8Z,10E,14Z)-eicosatetraenoyl-CoA

Left side:
- (5Z,8Z,11Z,14Z)-eicosatetraenoyl-CoA [arachidonoyl-CoA(4−)]: CHEBI:57368; formula C41H62N7O17P3S, charge -4; SMILES CCCCC/C=C\C/C=C\C/C=C\C/C=C\CCCC(=O)SCCNC(=O)CCNC(=O)[C@H](O)C(C)(C)COP(=O)([O-])OP(=O)([O-])OC[C@H]1O[C@@H](n2cnc3c(N)ncnc32)[C@H](O)[C@@H]1OP(=O)([O-])[O-]
- O2 [dioxygen]: CHEBI:15379; formula O2, charge 0; SMILES O=O
Right side:
- (12S)-hydroperoxy-(5Z,8Z,10E,14Z)-eicosatetraenoyl-CoA [12(S)-HPETE-CoA(4−)]: CHEBI:747802; formula C41H62N7O19P3S, charge -4
Status: approved, chemically balanced.

Literature: PMID:40683369
